(14alpha)-13-hydroxykaur-16-en-18-oic-acid (cpd31819) in ModelSEED biochemistry

formula C20H29O3, charge -1, mass 318.455; SMILES C=C1C[C@@]23CC[C@H]4[C@@](C)(CCC[C@@]4(C)C(=O)[O-])[C@@H]2CC[C@]1(O)C3; InChIKey QFVOYBUQQBFCRH-VQSWZGCSSA-M

Synonyms: hydroxydehydrostevic acid; kaur-16-en-18-oic acid; steviol

MetaCyc CPD-14501

Formed in:
- NADPH + O2 + H+ + Kaurenic acid => H2O + NADP + (14alpha)-13-hydroxykaur-16-en-18-oic-acid (rxn47024)
- O2 + Kaurenic acid + Reduced flavin <=> H2O + H+ + Flavin + (14alpha)-13-hydroxykaur-16-en-18-oic-acid (rxn59986)
Consumed in:
- UDP-glucose + (14alpha)-13-hydroxykaur-16-en-18-oic-acid <=> UDP + H+ + 19-O-beta-D-glucopyranosyl steviol (rxn40654)
- UDP-glucose + (14alpha)-13-hydroxykaur-16-en-18-oic-acid <=> UDP + 19-O-beta-glucopyranosyl-steviol (rxn45629)